L-methionine biosynthesis via salvage pathway in Bacillus cereus (strain 03BB102)

Class: Amino-acid biosynthesis

Sub-pathway: S-methyl-5-thio-alpha-D-ribose 1-phosphate from S-methyl-5'-thioadenosine (hydrolase route)
Step 1 of 2: 5'-methylthioadenosine/S-adenosylhomocysteine nucleosidase, gene mtnN (BCA_4486), UniProt C1ESR9, EC 3.2.2.9
  S-adenosyl-L-homocysteine + H2O = S-(5-deoxy-D-ribos-5-yl)-L-homocysteine + adenine [RHEA:17805]
  S-methyl-5'-thioadenosine + H2O = 5-(methylsulfanyl)-D-ribose + adenine [RHEA:13617]
  5'-deoxyadenosine + H2O => 5-deoxy-D-ribose + adenine [RHEA:29859]
  Evidence for the pathway: by sequence model
Step 2 of 2: Methylthioribose kinase, gene mtnK (BCA_4144), UniProt C1EQQ8, EC 2.7.1.100
  5-(methylsulfanyl)-D-ribose + ATP = 5-(methylsulfanyl)-alpha-D-ribose 1-phosphate + ADP + H(+) [RHEA:22312]
  Evidence for the pathway: by sequence model

Sub-pathway: L-methionine from S-methyl-5-thio-alpha-D-ribose 1-phosphate
Step 2 of 6: Methylthioribulose-1-phosphate dehydratase, gene mtnB (BCA_4151), UniProt C1EQR3, EC 4.2.1.109
  5-(methylsulfanyl)-D-ribulose 1-phosphate = 5-methylsulfanyl-2,3-dioxopentyl phosphate + H2O [RHEA:15549]
  Cofactors: Zn(2+)
  Evidence for the pathway: by sequence model
Step 3 of 6: 2,3-diketo-5-methylthiopentyl-1-phosphate enolase, gene mtnW (BCA_4149), UniProt C1EQR1, EC 5.3.2.5
  5-methylsulfanyl-2,3-dioxopentyl phosphate = 2-hydroxy-5-methylsulfanyl-3-oxopent-1-enyl phosphate [RHEA:18769]
  Cofactors: Mg(2+)
  Function: Catalyzes the enolization of 2,3-diketo-5-methylthiopentyl-1-phosphate (DK-MTP-1-P) into 2-hydroxy-3-keto-5-methylthiopentenyl-1-phosphate (HK-MTPenyl-1-P).
  Evidence for the pathway: by sequence model
Step 4 of 6: 2-hydroxy-3-keto-5-methylthiopentenyl-1-phosphate phosphatase, gene mtnX (BCA_4150), UniProt C1EQR2, EC 3.1.3.87
  2-hydroxy-5-methylsulfanyl-3-oxopent-1-enyl phosphate + H2O = 1,2-dihydroxy-5-(methylsulfanyl)pent-1-en-3-one + phosphate [RHEA:14481]
  Evidence for the pathway: by sequence model
